Sulfur metabolism in an unnamed organism
Subsystem of iKS1317 (BioModels BIOMD0000001087), a genome-scale metabolic model of an unnamed organism. It holds 10 reactions and 16 genes.
The model assigns no subsystems; reactions are grouped by the KEGG pathway of their KEGG reaction, so a group may be only a fragment of its pathway.

1. Taurine dioxygenase (TAUDO), EC 1.14.11.17
   2-Oxoglutarate + O2 + Taurine => Aminoacetaldehyde + CO2 + H+ + Sulfite + Succinate  (cytoplasm)
   Genes: SCBAC17A6.40c or SC9H11.11

2. sulfite reductase (NADPH2) (SULRi), EC 1.8.1.2
   5 H+ + 3 NADPH + Sulfite => 3 H2O + Hydrogen sulfide + 3 NADP+  (cytoplasm)
   Genes: SCBAC1A6.26c

3. cysteine synthase (CYSS), EC 2.5.1.47
   O-Acetyl-L-serine + Hydrogen sulfide => Acetate + L-Cysteine + H+  (cytoplasm)
   Genes: 2SCG2.05 or SCG20A.08c or SCE19A.10c

4. O-succinylhomoserine lyase (H2S) (SHSL2), EC 2.5.1.48
   Hydrogen sulfide + O-Succinyl-L-homoserine => H+ + L-Homocysteine + Succinate  (cytoplasm)
   Genes: SCBAC36F5.05c or SCO4958

5. Hydrogen-sulfide:ferredoxin oxidoreductase (SULR_syn), EC 1.8.7.1
   6 Oxidized ferredoxin + 3 H2O + Hydrogen sulfide <=> 6 Reduced ferredoxin + 8 H+ + Sulfite  (cytoplasm)
   Genes: SCBAC1A6.26c

6. homoserine O-succinyltransferase (HSST), EC 2.3.1.46
   L-Homoserine + Succinyl-CoA => CoA + O-Succinyl-L-homoserine  (cytoplasm)

7. Serine O-acetyltransferase (SERAT), EC 2.3.1.30
   Acetyl-CoA + L-Serine <=> O-Acetyl-L-serine + CoA  (cytoplasm)

8. ATP:sulfate adenylyltransferase (SADT), EC 2.7.7.4
   ATP + H+ + Sulfate <=> Adenosine 5'-phosphosulfate + Diphosphate  (cytoplasm)
   Genes: SCO6097 and SCO6098

9. adenylyl-sulfate kinase (ADSK), EC 2.7.1.25
   Adenosine 5'-phosphosulfate + ATP => ADP + H+ + 3'-Phosphoadenylyl sulfate  (cytoplasm)
   Genes: SCO6099

10. phosphoadenylyl-sulfate reductase (thioredoxin) (PAPSR), EC 1.8.4.8
   3'-Phosphoadenylyl sulfate + Reduced thioredoxin => 2 H+ + Adenosine 3',5'-bisphosphate + Sulfite + Oxidized thioredoxin  (cytoplasm)
   Genes: SCO6100 and (SCO0885 or SCO3889 or SCO5419 or SCO5438)

Genes: SCBAC17A6.40c, SC9H11.11, SCO6099, 2SCG2.05, SCG20A.08c, SCE19A.10c, SCO6100, SCO0885, SCO3889, SCO5419, SCO5438, SCBAC1A6.26c, SCBAC36F5.05c, SCO4958, SCO6097, SCO6098